CTP biosynthesis via de novo pathway in Streptococcus pyogenes serotype M5 (strain Manfredo)

Class: Pyrimidine metabolism

Sub-pathway: UDP from UMP (UMPK route)
Step 1 of 1: Uridylate kinase, gene pyrH (SpyM51489), UniProt A2RG31, EC 2.7.4.22
  UMP + ATP = UDP + ADP [RHEA:24400]
  Regulation: Allosterically activated by GTP. Inhibited by UTP.
  Location: Cytoplasm
  Evidence for the pathway: by sequence model
